Ortholog: molecular chaperone HscB
KEGG ortholog K04082
Symbol: hscB, HSCB, HSC20

## Diseases
Sideroblastic anemia (H00982)

## Functional classification
KEGG Orthology (KO) > Brite Hierarchies > Protein families: genetic information processing > Chaperones and folding catalysts
KEGG Orthology (KO) > Brite Hierarchies > Protein families: genetic information processing > Mitochondrial biogenesis
Chaperones and folding catalysts > Heat shock proteins > HSP40 / DNAJ
Mitochondrial biogenesis > Mitochondrial quality control factors > Regulator of mitochondrial biogenesis > Proteins involved in Fe-S cluster biogenesis

## Genes in model organisms
Homo sapiens (human): HSCB
Mus musculus (house mouse): Hscb
Drosophila melanogaster (fruit fly): Hsc20
Caenorhabditis elegans (nematode): dnj-15
Saccharomyces cerevisiae (budding yeast): JAC1
Arabidopsis thaliana (thale cress): AT5G06410
Escherichia coli K-12 MG1655: hscB
Rattus norvegicus (rat): Hscb
Danio rerio (zebrafish): hscb
Oryza sativa japonica (Japanese rice): 4352172
Pseudomonas aeruginosa PAO1: hscB

## Cross-references
COG: COG1076

## References
Voisine C et al. Jac1, a mitochondrial J-type chaperone, is involved in the biogenesis of Fe/S clusters in Saccharomyces cerevisiae. Proc Natl Acad Sci U S A 98:1483-8 (2001) doi:10.1073/pnas.98.4.1483
Uhrigshardt H et al. Characterization of the human HSC20, an unusual DnaJ type III protein, involved in iron-sulfur cluster biogenesis. Hum Mol Genet 19:3816-34 (2010) doi:10.1093/hmg/ddq301
